CARMN mechanism involving transcriptional and post-transcriptional regulation
Transcriptional and post-transcriptional regulation of CARMN and its anti-tumor function in cervical cancer through autophagic flux blockade and MAPK cascade inhibition. Xing Zhang, et al. J Exp Clin Cancer Res. 2024;43(NA). PMC11575122, F9

Schematic representation of the CARMN mechanism involving transcriptional and post-transcriptional regulation. This figure illustrated the molecular mechanism of CARMN regulation. At the transcriptional level, SNP rs12517403 (T > C) influenced the binding affinity of SP1 to the CARMN promoter region, modulating CARMN transcriptional activity, and was significantly associated with CC risk. At the post-transcriptional level, YBX1 and DHX9 bound to CARMN, synergistically enhancing its stability in cells. Functionally, CARMN inhibited MAPK13 expression by repressing TFAP2α transcription, thereby suppressing the MAPK signaling pathway. Concurrently, CARMN promoted Keap1-Nrf2 binding, facilitating Nrf2 ubiquitination and degradation, which indirectly inhibited Nrf2 nuclear translocation and antioxidant factor expression. This led to ROS accumulation, inhibiting the Akt-mTOR signaling pathway and suppressing the malignant progression of CC cells

Automatic matches of the figure's words to Homo sapiens gene names (unchecked): CARMN, SP1, DHX9, YBX1, TFAP2A, MAPK13, KEAP1
